Reaction: H(+) (MNXM1) [side 1] + ADP (MNXM40333) [side 1] + 5,6-epoxy-(8Z,11Z,14Z)-eicosatrienoate (MNXM6120) [side 2] + phosphate (MNXM9) [side 1] = ATP (MNXM3) [side 1] + 5,6-epoxy-(8Z,11Z,14Z)-eicosatrienoate (MNXM6120) [side 1] + H2O (WATER) [side 1]
Mass and charge balanced. Transport between compartments.

The same reaction in each source database:
- BiGG: ADP C10H12N5O10P2 [cytosol] + H+ [cytosol] + Phosphate [cytosol] + 5,6-EET [extracellular] = ATP C10H12N5O13P3 [cytosol] + H2O H2O [cytosol] + 5,6-EET [cytosol]
- VMH: Water [cytosol] + ATP [cytosol] + 5,6-EET [cytosol] => h [cytosol] + ADP [cytosol] + hydrogenphosphate [cytosol] + 5,6-EET [extracellular]

Names: Transport of 5, 6-EET, Active Transport

Source identifiers: BiGG C14768ATP, VMH C14768ATP
MetaNetX MNXR154987
